MNXR117998: (Z)-15-tetracosenoyl-CoA reductase

Reaction: NADH (MNXM10) + (15Z)-tetracosenoyl-CoA (MNXM1103643) + H(+) (MNXM1) = 15-tetracosenal (MNXM22837) + CoA (MNXM727276) + NAD(+) (MNXM8)
Mass and charge balanced.
Compounds:
- NADH (MNXM10; chebi:57945), C21H27N7O14P2, charge -2, SMILES NC(=O)C1=CN([C@@H]2O[C@H](COP(=O)([O-])OP(=O)([O-])OC[C@H]3O[C@@H](N4C=NC5=C4N=CN=C5N)[C@H](O)[C@@H]3O)[C@@H](O)[C@H]2O)C=CC1
- (15Z)-tetracosenoyl-CoA (MNXM1103643; chebi:74128), C45H76N7O17P3S, charge -4, SMILES CCCCCCCC/C=C\CCCCCCCCCCCCCC(=O)SCCNC(=O)CCNC(=O)[C@H](O)C(C)(C)COP(=O)([O-])OP(=O)([O-])OC[C@H]1O[C@@H](N2C=NC3=C2N=CN=C3N)[C@H](O)[C@@H]1OP(=O)([O-])[O-]
- H(+) (MNXM1; mnx:PROTON), H, charge 1, SMILES [H+]
- 15-tetracosenal (MNXM22837; chebi:188177), C24H46O, charge 0, SMILES CCCCCCCC/C=C\CCCCCCCCCCCCCC=O
- CoA (MNXM727276; chebi:57287), C21H32N7O16P3S, charge -4, SMILES CC(C)(COP(=O)([O-])OP(=O)([O-])OC[C@H]1O[C@@H](N2C=NC3=C2N=CN=C3N)[C@H](O)[C@@H]1OP(=O)([O-])[O-])[C@@H](O)C(=O)NCCC(=O)NCCS
- NAD(+) (MNXM8; chebi:57540), C21H26N7O14P2, charge -1, SMILES NC(=O)C1=CC=C[N+]([C@@H]2O[C@H](COP(=O)([O-])OP(=O)([O-])OC[C@H]3O[C@@H](N4C=NC5=C4N=CN=C5N)[C@H](O)[C@@H]3O)[C@@H](O)[C@H]2O)=C1
EC numbers: 1.2.1; 1.2.1.-

The same reaction in each source database:
- MetaCyc RXN-13289 ((Z)-15-tetracosenoyl-CoA reductase): (15Z)-tetracos-15-enal + coenzyme A + NAD+ <= (15Z)-tetracosenoyl-CoA + NADH + H+
- ModelSEED rxn23548 ((Z)-15-tetracosenoyl-CoA reductase; RXN-13289.c): NAD + CoA + (15Z)-tetracos-15-enal = NADH + H+ + Nervonoyl-CoA
